Reaction: delta-staphylobilin (MNXM1100736) + formaldehyde (MNXM1364673) + Fe(2+) (MNXM1370983) + 5 Acceptor (MNXM8975) + 4 H2O (WATER) = heme b (MNXM249) + 5 a reduced two electron carrier (MNXM36) + 4 O2 (MNXM735438)
Not balanced or not checked.

The same reaction in each source database:
- MetaCyc: protoheme + 5 a reduced two electron carrier + 4 dioxygen + 2 H+ => delta-staphylobilin + Fe2+ + formaldehyde + 5 an oxidized electron carrier + 4 H2O

Names: heme oxygenase (staphylobilin-producing)
EC numbers: 1.14.99.48 (heme oxygenase (staphylobilin-producing))
Source identifiers: MetaCyc RXN-14696
MetaNetX MNXR118861
